Immune activation by RABV INV and NLS vaccine
A Rabies Virus Nucleocapsid-like Nanostructure Vaccine Based on Dual-Cationic Lipid Nanoparticles. Zhixiao Zhang, et al. Vaccines (Basel). 2025 Dec;13(12). PMC12737511, F9

Mechanisms of immune activation by RABV INV and NLS vaccine. (A) RABV INV: Upon administration, the vaccine antigens are taken up by dendritic cells. Antigens are processed and presented via the MHC-II pathway, leading to the activation of CD4+ T cells. These T cells provide help to B cells, promoting their proliferation and differentiation into antibody-producing plasma cells, which secrete nAbs against the viral antigen. (B) RABV NLS vaccine: The LNPs co-delivering G-mRNA and RABV-N target antigen-presenting cells and muscle cells. The G-mRNA is translated intracellularly, and the synthesized antigens are presented via the MHC-I pathway, robustly activating CD8+ CTLs. Concurrently, antigens are also presented via the MHC-II pathway to engage CD4+ T cells help for B cell activation. This dual-pathway activation induces a comprehensive immune response comprising both potent nAbs and strong cellular immunity
